EC 2.7.8.7: holo-[acyl-carrier-protein] synthase (BRENDA) (part 4 of 5)

Kosa, N.M.; Foley, T.L.; Burkart, M.D. Fluorescent techniques for discovery and characterization of phosphopantetheinyl transferase inhibitors (2014), J. Antibiot., 67, 113-120.
Organisms: Homo sapiens
Protein: AASDHPPT (Q9NRN7)
Natural substrates and products: CoA-[4'-phosphopantetheine] + apo-[acyl-carrier protein] -> adenosine 3',5'-bisphosphate + holo-[acyl-carrier protein]
Substrates and products: development of a direct and continuous assay for this enzyme class based upon monitoring polarization of a fluorescent phosphopantetheine analogue as it is transferred from a low molecular weight coenzyme A substrate to higher molecular weight protein acceptor, utility of the method for the biochemical characterization of phosphopantetheinyl transferase Sfp, a canonical enzyme, recombinant enzyme with substrates VibB and 90 amino acid ACP (hACP) from human fatty acid synthase, overview
Metals and ions: Mg2+ (required)
Function: physiological function (phosphopantetheinyl transferase activates biosynthetic pathways that synthesize both primary and secondary metabolites in bacteria)
pH optimum: 6.7 (assay at)
Temperature optimum: 37 °C (assay at)
Cloning: gene AASDHPPT, recombinant expression of the Sfp-PPTase from plasmid pET29b in Escherichia coli strain BL21(DE3)
Names used: AASDHPPT; L-aminoadipate-semialdehyde dehydrogenase-phosphopantetheinyl transferase (UniProt); phosphopantetheinyl transferase; PPTase; Sfp; Sfp-PPTase

Viala, J.P.; Puppo, R.; My, L.; Bouveret, E. Posttranslational maturation of the invasion acyl carrier protein of Salmonella enterica serovar Typhimurium requires an essential phosphopantetheinyl transferase of the fatty acid biosynthesis pathway (2013), J. Bacteriol., 195, 4399-4405.
Organisms: Salmonella enterica subsp. enterica serovar Typhimurium
Protein: acpS (P63466)
Natural substrates and products: CoA-[4'-phosphopantetheine] + apo-[acyl-carrier protein] -> adenosine 3',5'-bisphosphate + holo-[acyl-carrier protein]; phosphopantetheinylation of IacP, i.e. SPI-1, a homologue of acyl carrier proteins. IacP from Salmonella enterica serovar Typhimurium is matured by addition of 4'-phosphopantetheine to the conserved serine 38 residue by enzyme AcpS, an enzyme normally required for the maturation of the canonical acyl carrier protein (ACP), which is involved in fatty acid biosynthesis. Interaction occurs between IacP and AcpS but not between IacP and the other PPTases, suggesting that AcpS is the PPTase responsible for the posttranslational modification occurring on IacP
Function: malfunction (growth defect due to depletion of AcpS. A conditional acpS mutant of AcpS does not catalyze the maturation of IacP, a homologue of acyl carrier proteins. IacP does not complement the lethal phenotype associated with ACP defect in Escherichia coli strain strain EB337); metabolism (the demonstration that ACP homologue IacP is matured by AcpS establishes a cross-connection between virulence and fatty acid biosynthesis pathways); physiological function (PPTase AcpS is essential in Salmonella. Acyl carrier proteins are mainly involved in fatty acid biosynthesis, and they require posttranslational maturation by addition of a 4'-phosphopantetheine prosthetic group to be functional, analysis of SPI-1 or IacP, a homologue of acyl carrier proteins, maturation in vivo, overview. Although IacP is similar to ACP and matured by using the same enzyme, IacP cannot replace the essential function of ACP in fatty acid synthesis)
Variants: creation of an conditionally inactive acpS mutant
Names used: AcpS; phosphopantetheinyl transferase; PPTase

Kim, J.M.; Song, H.Y.; Choi, H.J.; So, K.K.; Kim, D.H.; Chae, K.S.; Han, D.M.; Jahng, K.Y. Characterization of NpgA, a 4'-phosphopantetheinyl transferase of Aspergillus nidulans, and evidence of its involvement in fungal growth and formation of conidia and cleistothecia for development (2015), J. Microbiol., 53, 21-31.
Organisms: Aspergillus nidulans, Aspergillus nidulans SNT611
Protein: npgA (Q9UVK7) [Aspergillus nidulans, Aspergillus nidulans SNT611]
Natural substrates and products: CoA-[4'-phosphopantetheine] + apo-[acyl-carrier protein] -> adenosine 3',5'-bisphosphate + holo-[acyl-carrier protein] [Aspergillus nidulans, Aspergillus nidulans SNT611]
Substrates and products: CoA-[4'-phosphopantetheine] + apo-[acyl-carrier protein] -> adenosine 3',5'-bisphosphate + holo-[acyl-carrier protein] (PPTase cleaves coenzyme A, transfers the P-pant moiety to a conserved residue of inactive substrates, and produces 3'5'-ADP) [Aspergillus nidulans, Aspergillus nidulans SNT611]
Metals and ions: Mg2+ (required) [Aspergillus nidulans]
Function: malfunction (pleiomorphic phenomena of npgA1 mutant, phenotype, overview) [Aspergillus nidulans]; loss-of-function of LYS5 mutant DNPG, which encodes a PPTase in Saccharomyces cerevisiae strain BY4741, is functionally complemented by NpgA, and Escherichia coli-derived NpgA reveals phosphopantetheinylation activity with the elaboration of 3'5'-ADP [Aspergillus nidulans]; physiological function (the enzyme is essential for growth, and for formation of conidia and cleistothecium in development) [Aspergillus nidulans]
Source tissue: cleistothecium [Aspergillus nidulans]; conidium [Aspergillus nidulans]; mycelium [Aspergillus nidulans]
Variants: generation of a npgA knockout mutant in strain SNT611 [Aspergillus nidulans]
Subunits: x * 37700, recombinant His6-tagged enzyme, SDS-PAGE [Aspergillus nidulans]; enzyme NpgA contains a PPTase superfamily domain, which has a conserved sequence of (V/I)G(V/I)DX(78)(F/W)(S/C/T)XKE(A/S)hhK sequence between aa 187-277, similar to PPTases of other organisms [Aspergillus nidulans]
Molecular weight: 37700 Da [Aspergillus nidulans]
pH optimum: 6.8 (assay at) [Aspergillus nidulans]
Temperature optimum: 37 °C (assay at) [Aspergillus nidulans]
Cloning: gene npgA, DNA and amino acid sequence determination and analysis, recombinant overexpression of His6-tagged enzyme in Aspergillus nidulans npgA knockout strain SNT611 using the niiA promoter, and as His6-tagged enzyme in Escherichia coli, functional complementation of Saccharomyces cerevisiae strain BY4741 knockout mutant DPNG [Aspergillus nidulans]
Purification: recombinant His6-tagged enzyme from Escherichia coli by nickel affinity chromatography [Aspergillus nidulans]
Names used: 4'-phosphopantetheinyl transferase [Aspergillus nidulans]; NpgA [Aspergillus nidulans]; P-pant transferase [Aspergillus nidulans]

Rottier, K.; Faille, A.; Prudhomme, T.; Leblanc, C.; Chalut, C.; Cabantous, S.; Guilhot, C.; Mourey, L.; Pedelacq, J.D. Detection of soluble co-factor dependent protein expression in vivo: application to the 4'-phosphopantetheinyl transferase PptT from Mycobacterium tuberculosis (2013), J. Struct. Biol., 183, 320-328.
Organisms: Mycobacterium tuberculosis, Mycobacterium tuberculosis ATCC 25618
Protein: pptT (O33336) [Mycobacterium tuberculosis, Mycobacterium tuberculosis ATCC 25618]
Natural substrates and products: CoA-[4'-phosphopantetheine] + apo-[acyl-carrier protein] -> adenosine 3',5'-bisphosphate + holo-[acyl-carrier protein] [Mycobacterium tuberculosis, Mycobacterium tuberculosis ATCC 25618]
Substrates and products: CoA-[4'-phosphopantetheine] + apo-[acyl-carrier protein] -> adenosine 3',5'-bisphosphate + holo-[acyl-carrier protein] (with the most soluble and compact ACP fragment (2042-2188) of ACP substrate from the type I polyketide synthase PpsC from Mycobacterium tuberculosis) [Mycobacterium tuberculosis, Mycobacterium tuberculosis ATCC 25618]
Metals and ions: Mg2+ (dependent on) [Mycobacterium tuberculosis]; Mn2+ (activates) [Mycobacterium tuberculosis]; Mg2+ results in the highest activity among the divalent ions tested followed by Mn2+, while Ca2+ has no effect on the activity of the enzyme [Mycobacterium tuberculosis]
Function: improved solubility of the full-length PptT compared to its N- and C-terminally truncated counterparts [Mycobacterium tuberculosis]; physiological function (the enzyme is essential for the viability of the bacterium) [Mycobacterium tuberculosis]
Variants: improved solubility of the full-length PptT compared to its N- and C-terminally truncated counterparts. In vivo, the highest fluorescence levels is attained for the full-length enzyme and N-terminally truncated variants whereas truncation of the last C-terminal residue L227 is sufficient to negatively impact the fluorescence intensity of the colonies [Mycobacterium tuberculosis]
pH optimum: 8 (assay at) [Mycobacterium tuberculosis]
Temperature optimum: 30 °C (assay at) [Mycobacterium tuberculosis]
Cloning: gene pptT, recombinant expression of His-tagged wild-type full-length PptT and N- and C-terminally truncated mutant enzymes in Escherichia coli strain BL21(DE3), the wild-type full-lebgth enzyme forms aggregates, expression of the enzyme with a ubiquitin-related modifier tag (SUMO) has no effect on the protein solubility, while fusion with the maltose-binding-protein results in a soluble fusion protein that can be purified [Mycobacterium tuberculosis]
Purification: recombinant His-tagged wild-type full-length PptT and N- and C-terminally truncated mutant enzymes from Escherichia coli strain BL21(DE3) and recombinant soluble MBP-fusion PptT by immobilized metal ion affinity chromatography and gel filtration. The MBP-tagged enzyme irreversibly precipitates after proteolytic cleavage of the N-terminal MBP tag [Mycobacterium tuberculosis]
Names used: 4'-phosphopantetheinyl transferase [Mycobacterium tuberculosis]; PptT [Mycobacterium tuberculosis]

Jung, J.; Bashiri, G.; Johnston, J.M.; Brown, A.S.; Ackerley, D.F.; Baker, E.N. Crystal structure of the essential Mycobacterium tuberculosis phosphopantetheinyl transferase PptT, solved as a fusion protein with maltose binding protein (2014), J. Struct. Biol., 188, 274-278.
Organisms: Mycobacterium tuberculosis, Mycobacterium tuberculosis ATCC 25618
Protein: pptT (O33336) [Mycobacterium tuberculosis, Mycobacterium tuberculosis ATCC 25618]
Natural substrates and products: CoA-[4'-phosphopantetheine] + apo-[acyl-carrier protein] -> adenosine 3',5'-bisphosphate + holo-[acyl-carrier protein] [Mycobacterium tuberculosis, Mycobacterium tuberculosis ATCC 25618]
Substrates and products: CoA-[4'-phosphopantetheine] + apo-[acyl-carrier protein] -> adenosine 3',5'-bisphosphate + holo-[acyl-carrier protein] (The edge strands beta4 and beta6 of the two beta-sheets provide the binding site for the CoA diphosphate and associated Mg2+ ion. The active site in Mtb-PptT is formed in the shallow cleft between the two domains, where CoA and Mg2+ are bound) [Mycobacterium tuberculosis, Mycobacterium tuberculosis ATCC 25618]
Metals and ions: Mg2+ (dependent on, binding structure, overview. The edge strands beta4 and beta6 of the two beta-sheets provide the binding site for the CoA diphosphate and associated Mg2+ ion. The active site in Mtb-PptT is formed in the shallow cleft between the two domains, where CoA and Mg2+ are bound) [Mycobacterium tuberculosis]
Function: the human pathogen Mycobacterium tuberculosis encodes two PPTases, a type-I PPTase and a type-II PPTase, that are both essential. Type-II PPTase PptT shows a bound CoA that is clearly defined with its pantetheinyl arm tucked into a hydrophobic pocket. Interactions involving the CoA diphosphate, bound Mg2+ and three active site acidic side chains suggest a plausible pathway for proton transfer during catalysis. Three-dimensional structure of Mtb-PptT, modeling, overview. Mtb-PptT comprises two alpha/beta domains with pseudo 2fold symmetry. It is octahedrally coordinated to the alpha- and beta-phosphates, Asp114, Glu116, the peptide oxygen of Ala115 and a water molecule [Mycobacterium tuberculosis]
Subunits: Mycobacterium tuberculosis type-II PPTase PptT reveals an alpha/beta fold broadly similar to other type-II PPTases, but with differences in peripheral structural elements. Three-dimensional structure of Mtb-PptT, modeling, overview. Mtb-PptT comprises two alpha/beta domains with pseudo 2fold symmetry [Mycobacterium tuberculosis]
Crystal structure: purified recombinant MBP-tagged type-II PPTase PptT, hanging drop vapor diffusion, mixing of 0.002 ml of 10 mg/ml protein in 20 mM MES, pH 6.7, 300 mM NaCl, 10% v/v glycerol, 0.5 mM tris(2-carboxyethyl)phosphine, and 1 mM CoA, with 0.001 ml of reservoir solution containing 1.6 M sodium citrate, 18°C, method optimization, X-ray diffraction structure determination and analysis at 1.75 A resolution, modeling. No crystals can be grown without added CoA. Recombinantly expressed enzyme PptT as N- or C-terminally His6-tagged proteins are soluble protein in Escherichia coli, but both are unstable over time and neither can be crystallized [Mycobacterium tuberculosis]
Cloning: gene Rv2794c or pptT, recombinant expression of MBP-tagged type II PPTase PptT in Escherichia coli strain BL21(DE3) [Mycobacterium tuberculosis]
Purification: recombinant MBP-tagged type II PPTase PptT from Escherichia coli strain BL21(DE3) amylose affinity chromatography, anion exchange chromatography, and gel filtration [Mycobacterium tuberculosis]
Application: drug development (the human pathogen Mycobacterium tuberculosis PPTases are attractive drug targets) [Mycobacterium tuberculosis]
Names used: phosphopantetheinyl transferase [Mycobacterium tuberculosis]; PptT [Mycobacterium tuberculosis]; PTase [Mycobacterium tuberculosis]; Rv2794c [Mycobacterium tuberculosis]; type-II PPTase PptT [Mycobacterium tuberculosis]

Beld, J.; Sonnenschein, E.C.; Vickery, C.R.; Noel, J.P.; Burkart, M.D. The phosphopantetheinyl transferases: catalysis of a post-translational modification crucial for life (2014), Nat. Prod. Rep., 31, 61-108.
Organisms: Bacillus anthracis, Bacillus licheniformis, Brevibacillus brevis, Bacillus subtilis, Bacillus subtilis 168, Burkholderia cenocepacia, Burkholderia pseudomallei, Burkholderia pseudomallei K96243, Escherichia coli, Mycobacterium tuberculosis, Mycobacterium tuberculosis H37Rv, Pseudomonas aeruginosa, Pseudomonas aeruginosa DSM 22644, Serratia marcescens, Serratia marcescens Db11, Streptomyces coelicolor, Streptomyces coelicolor ATCC BAA-471, Vibrio anguillarum, Vibrio anguillarum ATCC 68554, Vibrio cholerae, Xanthomonas albilineans, Xanthomonas albilineans GPE PC73, Yersinia pestis
Protein: sfp (P39135) [Bacillus subtilis, Bacillus subtilis 168]; pobA (Q27IP6) [Burkholderia cenocepacia]; BPSS2266 (Q63I03) [Burkholderia pseudomallei, Burkholderia pseudomallei K96243]; E2QFX9, entD (P19925), acpS (P24224), clbA (Q0P7J0) [Escherichia coli]; acpS (P9WQD3) [Mycobacterium tuberculosis, Mycobacterium tuberculosis H37Rv]; pcpS (Q9I4H2) [Pseudomonas aeruginosa, Pseudomonas aeruginosa DSM 22644]; pswP (Q75PZ2) (Db11) [Serratia marcescens, Serratia marcescens Db11]; acpS (O86785), SCO6673 (O88029) [Streptomyces coelicolor]; acpS (O86785) [Streptomyces coelicolor ATCC BAA-471]; vabD (Q5DK20) [Vibrio anguillarum, Vibrio anguillarum ATCC 68554]; vibD (Q9RCF2) [Vibrio cholerae]; XALc_0101 (D2U8G6) [Xanthomonas albilineans, Xanthomonas albilineans GPE PC73]; Q74V64 [Yersinia pestis]
Natural substrates and products: CoA-[4'-phosphopantetheine] + apo-[acyl-carrier protein] -> adenosine 3',5'-bisphosphate + holo-[acyl-carrier protein] [Burkholderia cenocepacia, Burkholderia pseudomallei, Serratia marcescens, Serratia marcescens Db11, Burkholderia pseudomallei K96243]; CoA-[4'-phosphopantetheine] + apo-[acyl-carrier protein] -> adenosine 3',5'-bisphosphate + holo-[acyl-carrier protein] (Bli is the PPTase that phosphopantetheinylates the PCP domain of this elongating synthase) [Bacillus licheniformis]; CoA-[4'-phosphopantetheine] + apo-[acyl-carrier protein] -> adenosine 3',5'-bisphosphate + holo-[acyl-carrier protein] (both VibB and VibF are phosphopantetheinylated by the PPTase VibD) [Vibrio cholerae]; CoA-[4'-phosphopantetheine] + apo-[acyl-carrier protein] -> adenosine 3',5'-bisphosphate + holo-[acyl-carrier protein] (enzyme PaPcpS acts on FAS, PKS and NRPS acyl carrier proteins) [Pseudomonas aeruginosa, Pseudomonas aeruginosa DSM 22644]; CoA-[4'-phosphopantetheine] + apo-[acyl-carrier protein] -> adenosine 3',5'-bisphosphate + holo-[acyl-carrier protein] (phosphopantetheinylation of VabF) [Vibrio anguillarum, Vibrio anguillarum ATCC 68554]; CoA-[4'-phosphopantetheine] + apo-[acyl-carrier protein] -> adenosine 3',5'-bisphosphate + holo-[acyl-carrier protein] (PPTases posttranslationally modify modular and iterative synthases acting in a processive fashion, namely fatty acid synthases, polyketide synthases, and non-ribosomal peptide syntethases. The central component of these chain elongating synthases is non-catalytic and either a translationally linked domain of a larger polypeptide chain or an independently translated protein. Regardless, this protein component is referred to as a carrier protein, or alternatively a thiolation domain. The carrier protein tethers the growing intermediates on a 4'-phosphopantetheine (PPant) arm of 20 A through a reactive thioester linkage. PPants are thought of as prosthetic arms on which all substrates and intermediates of these pathways are covalently yet transiently held during the orderly progression of enzymatic modifications to the extending chain. PPTases mediate the transfer and covalent attachment of PPant arms from coenzyme A (CoA) to conserved serine residues of the carrier protein domain through phosphoester bonds. These essential posttranslation protein modifications convert inactive apo-synthases to active holo-synthases) [Streptomyces coelicolor]; CoA-[4'-phosphopantetheine] + apo-[acyl-carrier protein] -> adenosine 3',5'-bisphosphate + holo-[acyl-carrier protein] (PPTases posttranslationally modify modular and iterative synthases acting in a processive fashion, namely fatty acid synthases, polyketide synthases, and non-ribosomal peptide syntethases. The central component of these chain elongating synthases is non-catalytic and either a translationally linked domain of a larger polypeptide chain or an independently translated protein. Regardless, this protein component is referred to as a carrier protein, or alternatively a thiolation domain. The CP tethers the growing intermediates on a 4'-phosphopantetheine (PPant) arm of 20 A through a reactive thioester linkage. PPants are thought of as prosthetic arms on which all substrates and intermediates of these pathways are covalently yet transiently held during the orderly progression of enzymatic modifications to the extending chain. PPTases mediate the transfer and covalent attachment of PPant arms from coenzyme A (CoA) to conserved serine residues of the carrier protein domain through phosphoester bonds. These essential posttranslation protein modifications convert inactive apo-synthases to active holo-synthases) [Brevibacillus brevis, Streptomyces coelicolor, Escherichia coli, Streptomyces coelicolor ATCC BAA-471]; CoA-[4'-phosphopantetheine] + apo-[acyl-carrier protein] -> adenosine 3',5'-bisphosphate + holo-[acyl-carrier protein] (PPTases posttranslationally modify modular and iterative synthases acting in a processive fashion, namely fatty acid synthases, polyketide synthases, and non-ribosomal peptide syntethases. The central component of these chain elongating synthases is non-catalytic and either a translationally linked domain of a larger polypeptide chain or an independently translated protein. Regardless, this protein component is referred to as a carrier protein, or alternatively a thiolation domain. The CP tethers the growing intermediates on a 4'-phosphopantetheine (PPant) arm of 20 A through a reactive thioester linkage. PPants are thought of as prosthetic arms on which all substrates and intermediates of these pathways are covalently yet transiently held during the orderly progression of enzymatic modifications to the extending chain. PPTases mediate the transfer and covalent attachment of PPant arms from coenzyme A (CoA) to conserved serine residues of the carrier protein domain through phosphoester bonds. These essential posttranslation protein modifications convert inactive apo-synthases to active holo-synthases. Sfp is the PPTase necessary for installing PPant on the PCP of surfactin synthase) [Escherichia coli, Bacillus subtilis, Bacillus subtilis 168]
Natural substrates and products: CoA-[4'-phosphopantetheine] + apo-[acyl-carrier protein] -> adenosine 3',5'-bisphosphate + holo-[acyl-carrier protein] (PPTases posttranslationally modify modular and iterative synthases acting in a processive fashion, namely fatty acid synthases, polyketide synthases, and non-ribosomal peptide syntethases. The central component of these chain elongating synthases is non-catalytic and either a translationally linked domain of a larger polypeptide chain or an independently translated protein. Regardless, this protein component is referred to as a carrier protein, or alternatively a thiolation domain. The CP tethers the growing intermediates on a 4'-phosphopantetheine (PPant) arm of 20 A through a reactive thioester linkage. PPants are thought of as prosthetic arms on which all substrates and intermediates of these pathways are covalently yet transiently held during the orderly progression of enzymatic modifications to the extending chain. PPTases mediate the transfer and covalent attachment of PPant arms from coenzyme A (CoA) to conserved serine residues of the carrier protein domain through phosphoester bonds. These essential posttranslation protein modifications convert inactive apo-synthases to active holo-synthases. The Mycobacterium tuberculosis enzyme activates mycobatin. Mycolic acid, mycobactin, polyketide-derived lipids, fatty acids, siderophores and some yet to be discovered natural products all depend on PPTase activity for biosynthesis) [Mycobacterium tuberculosis, Mycobacterium tuberculosis H37Rv]; CoA-[4'-phosphopantetheine] + apo-[acyl-carrier protein] -> adenosine 3',5'-bisphosphate + holo-[acyl-carrier protein] (the enzyme activates the antibiotic albicidin) [Xanthomonas albilineans, Xanthomonas albilineans GPE PC73]; CoA-[4'-phosphopantetheine] + apo-[acyl-carrier protein] -> adenosine 3',5'-bisphosphate + holo-[acyl-carrier protein] (the enzyme activates the siderophore petrobactin. The synthase-encoding cluster contains a stand-alone PCP domain, AsbD, which is phosphopantetheinylated by a PPTase. There is no PPTase present in the gene cluster itself and it is suggested that BA2375, an EntD homologue present in the enterobactin gene cluster, serves as the PPTase that installs the 4'-phosphopantetheinyl arm on AsbD. Holo-AsbD is loaded with 3,4-dihydroxybenzoic acid by AsbC and this AsbD conjugate functions as the substrate for AsbE. AsbE, together with the stand-alone synthases AsbA and AsbB, catalyze the formation of petrobactin) [Bacillus anthracis]; CoA-[4'-phosphopantetheine] + apo-[acyl-carrier protein] -> adenosine 3',5'-bisphosphate + holo-[acyl-carrier protein] (the enzyme activates yersiniabactin) [Yersinia pestis]
Substrates and products: CoA-[4'-phosphopantetheine] + apo-[acyl-carrier protein] -> adenosine 3',5'-bisphosphate + holo-[acyl-carrier protein] [Brevibacillus brevis, Bacillus anthracis, Vibrio anguillarum, Vibrio cholerae, Xanthomonas albilineans, Xanthomonas albilineans GPE PC73, Vibrio anguillarum ATCC 68554]; CoA-[4'-phosphopantetheine] + apo-[acyl-carrier protein] -> adenosine 3',5'-bisphosphate + holo-[acyl-carrier protein] (broad specificity of the single PPTase) [Pseudomonas aeruginosa, Pseudomonas aeruginosa DSM 22644]; CoA-[4'-phosphopantetheine] + apo-[acyl-carrier protein] -> adenosine 3',5'-bisphosphate + holo-[acyl-carrier protein] (the carrier protein of Colibactin is phosphopantetheinylated by the family II PPTase ClbA) [Escherichia coli]; CoA-[4'-phosphopantetheine] + apo-[acyl-carrier protein] -> adenosine 3',5'-bisphosphate + holo-[acyl-carrier protein] (the carrier protein of the enterobactin synthase complex, EntF, is phosphopantetheinylated by the family II PPTase EntD. In vitro EntD seems to modify apo-AcpP from Escherichia coli, albeit at a very slow rate) [Escherichia coli]; CoA-[4'-phosphopantetheine] + apo-[acyl-carrier protein] -> adenosine 3',5'-bisphosphate + holo-[acyl-carrier protein] (the enzyme AcpS is active with type II FAS ACP, AcpP, but the enzyme accepts not only bacterial AcpP but a variety of CPs from type II elongating systems including Lactobacillus casei D-alanyl carrier protein, Rhizobia protein NodF and Streptomyces ACPs involved in frenolicin, granaticin, oxytetracycline and tetracenomycin polyketide biosynthesis) [Escherichia coli]; CoA-[4'-phosphopantetheine] + apo-[acyl-carrier protein] -> adenosine 3',5'-bisphosphate + holo-[acyl-carrier protein] (the enzyme activates bacitracin and in vitro also tyrocidin synthase) [Bacillus licheniformis]; CoA-[4'-phosphopantetheine] + apo-[acyl-carrier protein] -> adenosine 3',5'-bisphosphate + holo-[acyl-carrier protein] (the enzyme activates mycobatin) [Mycobacterium tuberculosis, Mycobacterium tuberculosis H37Rv]; CoA-[4'-phosphopantetheine] + apo-[acyl-carrier protein] -> adenosine 3',5'-bisphosphate + holo-[acyl-carrier protein] (the enzyme Sfp is active with surfactin synthase peptidyl carrier protein) [Bacillus subtilis, Bacillus subtilis 168]; CoA-[4'-phosphopantetheine] + apo-[acyl-carrier protein] -> adenosine 3',5'-bisphosphate + holo-[acyl-carrier protein] (the enzyme Sfp is active with surfactin synthase peptidyl carrier protein. Sfp shows highly permissive catalytic activity towards CPs using not only CoA but CoA-like substrates) [Escherichia coli]; CoA-[4'-phosphopantetheine] + apo-[acyl-carrier protein] -> ? [Streptomyces coelicolor, Streptomyces coelicolor ATCC BAA-471]; besides enterobactin and colibactin, some Escherichia coli strains also produce yersiniabactin. Yersiniabactin is encoded by the high-pathogenicity island and in contrast to Yersinia pestis (in Yersinia pestis YbtD is the dedicated PPTase) no PPTase is found in the Escherichia coli genome that seems to activate this synthase [Escherichia coli]; carrier proteins from type I elongating systems are not substrates for AcpS. Inability of Escherichia coli AcpS to install a PPant arm on apo-EntF, the bacterial enterobactin synthase, or apo-TycA, the Bacillus brevis tyrocidine synthase [Escherichia coli]
Function: evolution (BPSS2266 is a PPTase of the 4'-phosphopantetheinyl transferase superfamily) [Burkholderia pseudomallei]; evolution (phosphopantetheinyl transferases (PPTases) are essential for cell viability across all three domains of life: bacteria, archaea and eukaryota. Holo-ACP synthase (AcpS) is the archetypical enzyme of the first family of PPTases recognized. Surfactin phosphopantetheinyl transferase (Sfp) represents the second family of PPTases. The third family of PPTases are translationally fused C-terminal transferases residing in the megasynthases as one of several catalytic domains acting in type I yeast and fungal FAS megasynthases. This third family of PPTases post-translationally modify apo-ACPs prior to assembly of the megasynthases) [Bacillus licheniformis, Streptomyces coelicolor, Bacillus anthracis, Escherichia coli, Mycobacterium tuberculosis, Yersinia pestis, Serratia marcescens, Vibrio anguillarum, Vibrio cholerae, Xanthomonas albilineans]; evolution (phosphopantetheinyl transferases (PPTases) are essential for cell viability across all three domains of life: bacteria, archaea and eukaryota. Holo-ACP synthase (AcpS) is the archetypical enzyme of the first family of PPTases recognized. Surfactin phosphopantetheinyl transferase (Sfp) represents the second family of PPTases. The third family of PPTases are translationally fused C-terminal transferases residing in the megasynthases as one of several catalytic domains acting in type I yeast and fungal FAS megasynthases. This third family of PPTases post-translationally modify apo-ACPs prior to assembly of the megasynthases. Pseudomonas aeruginosa contains one Sfp-type PPTase, PaPcpS or PcpS with broad substrate specificity, but no AcpS-type PPTase) [Pseudomonas aeruginosa]; evolution (phosphopantetheinyl transferases (PPTases) are essential for cell viability across all three domains of life: bacteria, archaea and eukaryota. Holo-ACP synthase (AcpS) is the archetypical enzyme of the first family of PPTases recognized. Surfactin phosphopantetheinyl transferase (Sfp) represents the second family of PPTases. The third family of PPTases are translationally fused C-terminal transferases residing in the megasynthases as one of several catalytic domains acting in type I yeast and fungal FAS megasynthases. This third family of PPTases post-translationally modify apo-ACPs prior to assembly of the megasynthases. The second family enzymes contain two highly conserved regions, called ppt-1 and ppt-3, generalized as the bipartite sequence, (I/V/L)G(I/V/L/T)D(I/V/L/A)(x)n(F/W)(A/S/T/C)xKE(S/A)h(h/S)K(A/G), where x are chemically disparate amino acids, n is 4248 aa for AcpS (family I) and 3841 aa for Sfp-type (family II) PPTases, and h is an amino acid with a hydrophobic side chain) [Brevibacillus brevis, Escherichia coli, Bacillus subtilis]; evolution (phosphopantetheinyl transferases (PPTases) are essential for cell viability across all three domains of life: bacteria, archaea and eukaryota. Holo-ACP synthase (AcpS) is the archetypical enzyme of the first family of PPTases recognized. Surfactin phosphopantetheinyl transferase (Sfp) represents the second family of PPTases. The third family of PPTases are translationally fused C-terminal transferases residing in the megasynthases as one of several catalytic domains acting in type I yeast and fungal FAS megasynthases. This third family of PPTases post-translationally modify apo-ACPs prior to assembly of the megasynthases. The second family enzymes contain two highly conserved regions, called ppt-1 and ppt-3, generalized as the bipartite sequence, (I/V/L)G(I/V/L/T)D(I/V/L/A)(x)n(F/W)(A/S/T/C)xKE(S/A)h(h/S)K(A/G), where x are chemically disparate amino acids, n is 4248 aa for AcpS (family I) and 3841 aa for Sfp-type (family II) PPTases, and h is an amino acid with a hydrophobic side chain. The toxin found in a hybrid PKS-NRPS cluster, (also known as PKS island) produces colibactin. Within this cluster, clbA is identified as a PPTase) [Escherichia coli]
Function: malfunction (a conditional pptT mutant in Mycobacterium. tuberculosis H37Rv shows retarded growth and persistence. Mutant cells fail to multiply in vivo) [Mycobacterium tuberculosis]; malfunction (a VabD knockout strain shows no retarded growth under iron-rich conditions, but reduced growth under iron-depletion) [Vibrio anguillarum]; malfunction (a xabA knockout strain does not produce albicidin, but when EntD is engineered into the mutant strain, production is restored to wild-type levels) [Xanthomonas albilineans]; malfunction (enzyme mutation is lethal) [Pseudomonas aeruginosa]; malfunction (gene entD knockout in Escherichia coli strain AN90-60 results in a strain that does not produce enterobactin. Overproduction of AcpS cannot compensate the absence of EntD. Conversely, overexpressing entD on an inducible plasmid cannot complement the absence of acpS. The pobA gene from Burkholderia cenocepacia is shown to efficiently complement an Escherichia coli entD mutant) [Escherichia coli]; malfunction (mutants of PswP are unable to produce pigment or surfactant but are still able to produce 2-methyl-3-n-amyl-pyrrole (MAP) and condense it with supplied 4-methoxy-2,2'-bipyrrole-5-carbaldehyde (MBC) to form prodigiosin. Althiomycin production is eliminated upon deletion of one PPTase gene, SMA2452, whereas the other PPTase gene mutation, SMA4147, has no effect) [Serratia marcescens]; malfunction (overproduction of AcpS cannot compensate the absence of EntD. Conversely, overexpressing entD on an inducible plasmid cannot complement the absence of acpS) [Escherichia coli]; physiological function (PPTases posttranslationally modify modular and iterative synthases acting in a processive fashion, namely fatty acid synthases, polyketide synthases, and non-ribosomal peptide syntethases. The central component of these chain elongating synthases is non-catalytic and either a translationally linked domain of a larger polypeptide chain or an independently translated protein. Regardless, this protein component is referred to as a carrier protein, or alternatively a thiolation domain. The CP tethers the growing intermediates on a 4'-phosphopantetheine (PPant) arm of 20 A through a reactive thioester linkage. PPants are thought of as prosthetic arms on which all substrates and intermediates of these pathways are covalently yet transiently held during the orderly progression of enzymatic modifications to the extending chain. PPTases mediate the transfer and covalent attachment of PPant arms from coenzyme A (CoA) to conserved serine residues of the carrier protein domain through phosphoester bonds. These essential posttranslation protein modifications convert inactive apo-synthases to active holo-synthases. Mechanistically distinct classes of enzymes have been identified that require PPant arms for biosynthetic catalysis. These include enzymes involved in the biosynthesis of lipid A, D-alanyllipoteichoic acid, lipo-chitin nodulation factor, beta-alanine-dopamine conjugates, carboxylic acid reductions, and dehydrogenation of alpha-aminoadipate semialdehyde (lysine biosynthesis) and 10-formyl-tetrahydrofolate. Essential enzymatic role of PPTases in general fatty acid biosynthesis. AcpSs are primarily used for post-translational modification and activation of the carrier proteins of FASs (primary metabolism) across a diversity of organisms making them the most commonly found PPTase) [Escherichia coli]; physiological function (PPTases posttranslationally modify modular and iterative synthases acting in a processive fashion, namely fatty acid synthases, polyketide synthases, and non-ribosomal peptide syntethases. The central component of these chain elongating synthases is non-catalytic and either a translationally linked domain of a larger polypeptide chain or an independently translated protein. Regardless, this protein component is referred to as a carrier protein, or alternatively a thiolation domain. The CP tethers the growing intermediates on a 4'-phosphopantetheine (PPant) arm of 20 A through a reactive thioester linkage. PPants are thought of as prosthetic arms on which all substrates and intermediates of these pathways are covalently yet transiently held during the orderly progression of enzymatic modifications to the extending chain. PPTases mediate the transfer and covalent attachment of PPant arms from coenzyme A (CoA) to conserved serine residues of the carrier protein domain through phosphoester bonds. These essential posttranslation protein modifications convert inactive apo-synthases to active holo-synthases. Mechanistically distinct classes of enzymes have been identified that require PPant arms for biosynthetic catalysis. These include enzymes involved in the biosynthesis of lipid A, D-alanyllipoteichoic acid, lipo-chitin nodulation factor, beta-alanine-dopamine conjugates, carboxylic acid reductions, and dehydrogenation of alpha-aminoadipate semialdehyde (lysine biosynthesis) and 10-formyl-tetrahydrofolate. Essential enzymatic role of PPTases in general fatty acid biosynthesis) [Escherichia coli, Bacillus subtilis]